Trappc1 (MGI:MGI:1098727)
Organism: Mus musculus
Type: Gene Ontology causal activity model

Annotated activities:
- Trappc1 has protein binding; input Trappc4 [physical interaction: PMID 17027922]
- Trappc1 has protein binding; input Trappc3 [physical interaction: PMID 17027922]
Other statements:
- Trappc1 (part of TRAPP complex) [direct assay: PMID 17027922]